# ILK (integrin linked kinase)

Organism: Gallus gallus
Source: Phospho.ELM

Substrates and sites (1):
- ENSGALP00000016789: T495 KGTRLAYVAPTIPRRLASTSD; T695 SRQARQSRRSTQGVTLTDLQE; T709 TLTDLQEAEKTIGRSRSTRTR; PMID 12030846
